Hbs1l: innate immunity interactions
Curated in InnateDB. Organism: Mus musculus.

- Hbs1l interacts with Tal1 (physical association; Hbs1l dna). chromatin immunoprecipitation assay, hematopoietic progenitor cell, hematopoietic cell line, PMID 19346495